# SLITRK6 mutation
KEGG variant 84189v1, Homo sapiens
Type: Loss of function
Gene: SLITRK6  SLIT and NTRK-like protein 6 precursor

[Variations]
mutations; OmimVar: 609681

[Networks]
IgSF CAM signaling (nt06546)

[Diseases]
Deafness and myopia (H02355)

[References]
Tekin M et al. SLITRK6 mutations cause myopia and deafness in humans and mice. J Clin Invest 123:2094-102 (2013) doi:10.1172/JCI65853
Morlet T et al. A homozygous SLITRK6 nonsense mutation is associated with progressive auditory neuropathy in humans. Laryngoscope 124:E95-103 (2014) doi:10.1002/lary.24361
